Organism: Arabidopsis thaliana

Ligands in cell-cell communication lists:
- PAP3 (Purple acid phosphatase 3): listed by PlantPhoneDB; from IntAct

Receptor: SWEET7
Protein name: Bidirectional sugar transporter SWEET7